Regulated entity: RBM15
Type: protein
Organism: Homo sapiens
Identifier: Q96T37
Protein name: RNA-binding protein 15

Curated causal relations that act on it:
1. CNOT4 (CCR4-NOT transcription complex subunit 4) destabilizes RBM15 by ubiquitination.
  Evidence (PMID 26575292; Homo sapiens, HEK-293 cell): We demonstrate that RBM15 is methylated by protein arginine methyltransferase 1 (PRMT1) at residue R578, leading to its degradation via ubiquitylation by an E3 ligase (CNOT4).